MNXR144955: gamma-butyrobetaine transport in via ABC system

Reaction: H(+) (MNXM1) [side 1] + ADP (MNXM40333) [side 1] + 4-(trimethylamino)butanoate (MNXM738927) [side 1] + phosphate (MNXM9) [side 1] = ATP (MNXM3) [side 1] + 4-(trimethylamino)butanoate (MNXM738927) [side 2] + H2O (WATER) [side 1]
Mass and charge balanced. Transport between compartments.
Compounds:
- H(+) (MNXM1; mnx:PROTON), H, charge 1, SMILES [H+]
- ADP (MNXM40333; chebi:456216), C10H12N5O10P2, charge -3, SMILES NC1=NC=NC2=C1N=CN2[C@@H]1O[C@H](COP(=O)([O-])OP(=O)([O-])[O-])[C@@H](O)[C@H]1O
- 4-(trimethylamino)butanoate (MNXM738927; chebi:16244), C7H15NO2, charge 0, SMILES C[N+](C)(C)CCCC(=O)[O-]
- phosphate (MNXM9; chebi:43474), HO4P, charge -2, SMILES [H]OP(=O)([O-])[O-]
- ATP (MNXM3; chebi:30616), C10H12N5O13P3, charge -4, SMILES NC1=NC=NC2=C1N=CN2[C@@H]1O[C@H](COP(=O)([O-])OP(=O)([O-])OP(=O)([O-])[O-])[C@@H](O)[C@H]1O
- H2O (WATER; mnx:WATER), H2O, charge 0, SMILES [H]O[H]

The same reaction in each source database:
- ModelSEED rxn05570 (gamma-butyrobetaine transport in via ABC system; GBBTNabc): H2O [inside] + ATP [inside] + gamma-butyrobetaine [outside] = ADP [inside] + Phosphate [inside] + H+ [inside] + gamma-butyrobetaine [inside]
